RHEA:22160: flavonol-3-O-triglucoside O-coumaroyltransferase

Enzyme classification: EC 2.3.1.173, flavonol-3-O-triglucoside O-coumaroyltransferase
Equation: a flavonol 3-O-beta-D-glucosyl-(1->2)-beta-D-glucosyl-(1->2)-beta-D-glucoside + 4-coumaroyl-CoA = a flavonol 3-O-[6-(4-coumaroyl)-beta-D-glucosyl-(1->2)-beta-D-glucosyl-(1->2)-beta-D-glucoside] + CoA
Left side:
- a flavonol 3-O-beta-D-glucosyl-(1->2)-beta-D-glucosyl-(1->2)-beta-D-glucoside [flavonol 3-O-β-D-glucosyl-(1→2)-β-D-glucosyl-(1→2)-β-D-glucoside]: CHEBI:52143; formula C33H31O18R9, charge 0; SMILES *c1c(*)c(*)c(-c2oc3c(*)c(*)c(*)c(*)c3c(=O)c2O[C@@H]2O[C@H](CO)[C@@H](O)[C@H](O)[C@H]2O[C@@H]2O[C@H](CO)[C@@H](O)[C@H](O)[C@H]2O[C@@H]2O[C@H](CO)[C@@H](O)[C@H](O)[C@H]2O)c(*)c1*
- 4-coumaroyl-CoA [4-coumaroyl-CoA(4−)]: CHEBI:57355; formula C30H38N7O18P3S, charge -4; SMILES CC(C)(COP(=O)([O-])OP(=O)([O-])OC[C@H]1O[C@@H](n2cnc3c(N)ncnc32)[C@H](O)[C@@H]1OP(=O)([O-])[O-])[C@@H](O)C(=O)NCCC(=O)NCCSC(=O)C=Cc1ccc(O)cc1
Right side:
- a flavonol 3-O-[6-(4-coumaroyl)-beta-D-glucosyl-(1->2)-beta-D-glucosyl-(1->2)-beta-D-glucoside] [flavonol 3-O-[6-(4-coumaroyl)-β-D-glucosyl-(1→2)-β-D-glucosyl-(1→2)-β-D-glucoside]s]: CHEBI:52268; formula C42H37O20R9, charge 0; SMILES *c1c(*)c(*)c(-c2oc3c(*)c(*)c(*)c(*)c3c(=O)c2O[C@@H]2O[C@H](CO)[C@@H](O)[C@H](O)[C@H]2O[C@@H]2O[C@H](CO)[C@@H](O)[C@H](O)[C@H]2O[C@@H]2O[C@H](COC(=O)/C=C/c3ccc(O)cc3)[C@@H](O)[C@H](O)[C@H]2O)c(*)c1*
- CoA [coenzyme A(4−)]: CHEBI:57287; formula C21H32N7O16P3S, charge -4; SMILES CC(C)(COP(=O)([O-])OP(=O)([O-])OC[C@H]1O[C@@H](n2cnc3c(N)ncnc32)[C@H](O)[C@@H]1OP(=O)([O-])[O-])[C@@H](O)C(=O)NCCC(=O)NCCS
Reaction SMILES (left to right): *C1=C(*)C(*)=C(C2=C(O[C@@H]3O[C@H](CO)[C@@H](O)[C@H](O)[C@H]3O[C@@H]3O[C@H](CO)[C@@H](O)[C@H](O)[C@H]3O[C@@H]3O[C@H](CO)[C@@H](O)[C@H](O)[C@H]3O)C(=O)C3=C(O2)/C(*)=C(*)\C(*)=C/3*)C(*)=C1*.CC(C)(COP(=O)([O-])OP(=O)([O-])OC[C@H]1O[C@@H](N2C=NC3=C2N=CN=C3N)[C@H](O)[C@@H]1OP(=O)([O-])[O-])[C@@H](O)C(=O)NCCC(=O)NCCSC(=O)C=CC1=CC=C(O)C=C1>>*C1=C(*)C(*)=C(C2=C(O[C@@H]3O[C@H](CO)[C@@H](O)[C@H](O)[C@H]3O[C@@H]3O[C@H](CO)[C@@H](O)[C@H](O)[C@H]3O[C@@H]3O[C@H](COC(=O)/C=C/C4=CC=C(O)C=C4)[C@@H](O)[C@H](O)[C@H]3O)C(=O)C3=C(O2)/C(*)=C(*)\C(*)=C/3*)C(*)=C1*.CC(C)(COP(=O)([O-])OP(=O)([O-])OC[C@H]1O[C@@H](N2C=NC3=C2N=CN=C3N)[C@H](O)[C@@H]1OP(=O)([O-])[O-])[C@@H](O)C(=O)NCCC(=O)NCCS
Status: approved, chemically balanced.
Gene Ontology function: GO:0033811 flavonol-3-O-triglucoside O-coumaroyltransferase activity
Cross-references: MetaCyc 2.3.1.173-RXN

Literature: PMID:145116
